LPS lipid A biosynthesis in Synechococcus sp. (strain JA-3-3Ab) (Cyanobacteria bacterium Yellowstone A-Prime)

Class: Bacterial outer membrane biogenesis

Member: Bifunctional protein GlmU, gene glmU (CYA_1151), UniProt Q2JVA4, EC 2.7.7.23, 2.3.1.157
  alpha-D-glucosamine 1-phosphate + acetyl-CoA = N-acetyl-alpha-D-glucosamine 1-phosphate + CoA + H(+) [RHEA:13725]
  N-acetyl-alpha-D-glucosamine 1-phosphate + UTP + H(+) = UDP-N-acetyl-alpha-D-glucosamine + diphosphate [RHEA:13509]
  Cofactors: Mg(2+)
  Location: Cytoplasm
  Evidence for the pathway: by sequence model
Member: UDP-3-O-acylglucosamine N-acyltransferase, gene lpxD (CYA_1015), UniProt Q2JVM2, EC 2.3.1.191
  a UDP-3-O-[(3R)-3-hydroxyacyl]-alpha-D-glucosamine + a (3R)-hydroxyacyl-[ACP] = a UDP-2-N,3-O-bis[(3R)-3-hydroxyacyl]-alpha-D-glucosamine + holo-[ACP] + H(+) [RHEA:53836]
  Function: Catalyzes the N-acylation of UDP-3-O-acylglucosamine using 3-hydroxyacyl-ACP as the acyl donor. Is involved in the biosynthesis of lipid A, a phosphorylated glycolipid that anchors the lipopolysaccharide to the outer membrane of the cell.
  Evidence for the pathway: by sequence model
